MNXR163437: (13S,14R)-13-O-acetyl-1-hydroxy-N-methylcanadine 8-hydroxylase,[reduced NADPH---hemoprotein reductase]:oxygen oxidoreductase (8-hydroxylating)

Reaction: (13S,14R)-13-O-Acetyl-1-hydroxy-cis-N-methylcanadine (MNXM103481) + [Reduced NADPH---hemoprotein reductase] (MNXM728239) + O2 (MNXM735438) = (13S,14R)-13-O-Acetyl-1,8-dihydroxy-cis-N-methylcanadine (MNXM114453) + [Oxidized NADPH---hemoprotein reductase] (MNXM729103) + H2O (WATER)
Not balanced or not checked.
Compounds:
- (13S,14R)-13-O-Acetyl-1-hydroxy-cis-N-methylcanadine (MNXM103481; keggC:C21588), C23H26NO7, charge 1, SMILES COC1=CC=C2C(=C1OC)C[N@+]1(C)CCC3=C(C(O)=C4OCOC4=C3)[C@@H]1[C@H]2OC(C)=O
- [Reduced NADPH---hemoprotein reductase] (MNXM728239; keggC:C03024)
- O2 (MNXM735438; chebi:15379), O2, charge 0, SMILES O=O
- (13S,14R)-13-O-Acetyl-1,8-dihydroxy-cis-N-methylcanadine (MNXM114453; keggC:C21589), C23H26NO8, charge 1, SMILES COC1=CC=C2C(=C1OC)C(O)[N@+]1(C)CCC3=C(C(O)=C4OCOC4=C3)[C@@H]1[C@H]2OC(C)=O
- [Oxidized NADPH---hemoprotein reductase] (MNXM729103; keggC:C03161)
- H2O (WATER; mnx:WATER), H2O, charge 0, SMILES [H]O[H]
EC numbers: 1.14.14.167 ((13S,14R)-13-O-acetyl-1-hydroxy-N-methylcanadine 8-hydroxylase)

The same reaction in each source database:
- KEGG R11690 ((13S,14R)-13-O-acetyl-1-hydroxy-N-methylcanadine 8-hydroxylase,[reduced NADPH---hemoprotein reductase]:oxygen oxidoreductase (8-hydroxylating)): (13S,14R)-13-O-Acetyl-1-hydroxy-cis-N-methylcanadine + [Reduced NADPH---hemoprotein reductase] + Oxygen <=> (13S,14R)-13-O-Acetyl-1,8-dihydroxy-cis-N-methylcanadine + [Oxidized NADPH---hemoprotein reductase] + H2O
